Cholesterol biosynthetic process enabled by dhcr7 Drer
Organism: Danio rerio
Type: Gene Ontology causal activity model

Activities:
1. activity of dhcr7 [mutant phenotype: PMID 38626530]
   is causally upstream of or within cholesterol biosynthetic process [mutant phenotype: PMID 38626530]
2. activity of dhcr7 [mutant phenotype: PMID 38626530]
   is causally upstream of or within regulation of neuron differentiation [mutant phenotype: PMID 38626530]
3. activity of dhcr7 [mutant phenotype: PMID 38626530]
   is causally upstream of or within neuron cellular homeostasis [mutant phenotype: PMID 38626530]
4. activity of dhcr7 [mutant phenotype: PMID 38626530]
   is causally upstream of or within behavioral fear response [mutant phenotype: PMID 38626530]
5. activity of dhcr7 [mutant phenotype: PMID 38626530]
   is causally upstream of or within aggressive behavior [mutant phenotype: PMID 38626530]

Gene products: dhcr7